Recon3D: Nucleotide interconversion (part 2 of 2)
Organism: Homo sapiens
178 reactions and 118 genes.

96. UMP Kinase (dATP), Nuclear, EC 2.7.4.14
   Deoxyadenosine Triphosphate + Uridine-5'-Monophosphate ⇌ Deoxyadenosine Diphosphate + Uridine Diphosphate  (nucleus)
   Genes: CMPK1
   Evidence: PMID 10462544, 11912132

97. Deoxycytidine Kinase, Nuclear (UTP), EC 2.7.1.74
   Uridine-5'-TrIphosphate + Deoxycytidine ⇌ H+ + Deoxycytidylic Acid + Uridine Diphosphate  (nucleus)
   Genes: DCK
   Evidence: PMID 10387103, 12535661, 9342341
   Note: IT (2.7.1.74)

98. Cytidylate Kinase (dCMP), Nuclear, EC 2.7.4.14
   ATP + Deoxycytidylic Acid ⇌ Deoxycytidine-5'-Diphosphate + ADP  (nucleus)
   Genes: CMPK1
   Evidence: PMID 10462544, 11912132

99. Cytidylate Kinase (dCMP, GTP), Nuclear, EC 2.7.4.14
   Deoxycytidylic Acid + GTP ⇌ Deoxycytidine-5'-Diphosphate + GDP  (nucleus)
   Genes: CMPK1
   Evidence: PMID 10462544, 11912132

100. Nucleoside-Diphosphate Kinase (ATP:dCDP), Nuclear, EC 2.7.4.6
   ATP + Deoxycytidine-5'-Diphosphate ⇌ Deoxycytidine-5'-Triphosphate + ADP  (nucleus)
   Genes: (NME2 and NME1) or (NME1 and NME2)
   Evidence: PMID 7050910
   Note: Many nucleoside diphosphates (eight described) can act as acceptors. While many ribo- and deoxyribonucleoside triphosphates can act as donors, only ATP is chosen as a donor to minimize the number of total reactions.. Presence in the nucleus

101. UMP Kinase (dCTP), Nuclear, EC 2.7.4.14
   Deoxycytidine-5'-Triphosphate + Uridine-5'-Monophosphate ⇌ Deoxycytidine-5'-Diphosphate + Uridine Diphosphate  (nucleus)
   Genes: CMPK1
   Evidence: PMID 10462544, 11912132

102. Nucleoside-Diphosphate Kinase (ATP:UDP), Nuclear, EC 2.7.4.6
   ATP + Uridine Diphosphate ⇌ Uridine-5'-TrIphosphate + ADP  (nucleus)
   Genes: (NME2 and NME1) or (NME1 and NME2)
   Note: Many nucleoside diphosphates (eight described) can act as acceptors. While many ribo- and deoxyribonucleoside triphosphates can act as donors, only ATP is chosen as a donor to minimize the number of total reactions.

103. UMP Kinase (UTP), Nuclear, EC 2.7.4.14
   Uridine-5'-TrIphosphate + Uridine-5'-Monophosphate ⇌ 2 Uridine Diphosphate  (nucleus)
   Genes: CMPK1
   Evidence: PMID 10462544, 11912132

104. UMP Kinase (GTP), Nuclear, EC 2.7.4.14
   GTP + Uridine-5'-Monophosphate ⇌ Uridine Diphosphate + GDP  (nucleus)
   Genes: CMPK1
   Evidence: PMID 10462544, 11912132

105. Nucleoside-Diphosphate Kinase (ATP:GDP), Nuclear, EC 2.7.4.6
   ATP + GDP ⇌ ADP + GTP  (nucleus)
   Genes: (NME2 and NME1) or (NME1 and NME2)
   Evidence: PMID 15242782
   Note: Many nucleoside diphosphates (eight described) can act as acceptors. While many ribo- and deoxyribonucleoside triphosphates can act as donors, only ATP is chosen as a donor to minimize the number of total reactions.

106. UMP Kinase (dGTP), Nuclear, EC 2.7.4.14
   Deoxyguanosine-5'-Triphosphate + Uridine-5'-Monophosphate ⇌ Deoxyguanosine-5'-Diphosphate + Uridine Diphosphate  (nucleus)
   Genes: CMPK1
   Evidence: PMID 10462544, 11912132

107. Nucleoside-Diphosphate Kinase (ATP:dGDP), Nuclear, EC 2.7.4.6
   ATP + Deoxyguanosine-5'-Diphosphate ⇌ Deoxyguanosine-5'-Triphosphate + ADP  (nucleus)
   Genes: (NME2 and NME1) or (NME1 and NME2)
   Evidence: PMID 7050910
   Note: Many nucleoside diphosphates (eight described) can act as acceptors. While many ribo- and deoxyribonucleoside triphosphates can act as donors, only ATP is chosen as a donor to minimize the number of total reactions.. Presence in the nucleus

108. UMP Kinase, Nuclear, EC 2.7.4.14
   ATP + Uridine-5'-Monophosphate ⇌ Uridine Diphosphate + ADP  (nucleus)
   Genes: CMPK1
   Evidence: PMID 10462544, 11912132

109. Deoxycytidine Kinase, Nuclear (ATP), EC 2.7.1.74
   ATP + Deoxycytidine ⇌ H+ + Deoxycytidylic Acid + ADP  (nucleus)
   Genes: DCK
   Evidence: PMID 10387103, 12535661, 9342341
   Note: IT (2.7.1.74)

110. Deoxyadenosine Deaminase, Extracellular, EC 3.5.4.4
   H+ + H2O + 2-Deoxyadenosine → Ammonium + Deoxyinosine  (extracellular space)
   Genes: ADA
   Evidence: PMID 12381379, 15016824
   Note: adenosine deaminase has been found on cell surface in human (Gonzales-Gronow et al, JBC, 2004,279,20993-20998). IT

111. Deoxycytidine Kinase, Mitochondrial (ATP), EC 2.7.1.74
   ATP + Deoxycytidine ⇌ H+ + ADP + Deoxycytidylic Acid  (mitochondrion)
   Evidence: PMID 265735
   Note: IT (2.7.1.74)

112. Deoxycytidine Deaminase, Nuclear, EC 3.5.4.14
   H2O + H+ + Deoxycytidine → Ammonium + Deoxyuridine  (nucleus)
   Genes: AICDA
   Evidence: PMID 15087440

113. Deoxyguanosine Kinase, EC 2.7.1.113
   ATP + Deoxyguanosine → H+ + ADP + Dgmp  (mitochondrion)
   Genes: DGUOK or DGUOK or DGUOK or DGUOK or DGUOK
   Evidence: PMID 12535661, 8692979

114. Deoxyguanylate Kinase (dGMP:dATP), Mitochondrial, EC 2.7.4.8
   Deoxyadenosine Triphosphate + Dgmp ⇌ Deoxyadenosine Diphosphate + Deoxyguanosine-5'-Diphosphate  (mitochondrion)
   Note: Added EC- JLR IT

115. Nucleoside-Diphosphate Kinase (ATP:dADP), Mitochondrial, EC 2.7.4.6
   ATP + Deoxyadenosine Diphosphate → ADP + Deoxyadenosine Triphosphate  (mitochondrion)
   Genes: NME4 or NME6
   Evidence: PMID 9099850
   Note: Many nucleoside diphosphates (eight described) can act as acceptors. While many ribo- and deoxyribonucleoside triphosphates can act as donors, only ATP is chosen as a donor to minimize the number of total reactions.

116. Nucleoside-Diphosphate Kinase (ATP:dGDP), Mitochondrial, EC 2.7.4.6
   ATP + Deoxyguanosine-5'-Diphosphate → ADP + Deoxyguanosine-5'-Triphosphate  (mitochondrion)
   Genes: NME4 or NME6
   Evidence: PMID 9099850
   Note: Many nucleoside diphosphates (eight described) can act as acceptors. While many ribo- and deoxyribonucleoside triphosphates can act as donors, only ATP is chosen as a donor to minimize the number of total reactions.

117. Deoxyuridine Kinase (ATP:Deoxyuridine), EC 2.7.1.21
   ATP + Deoxyuridine → H+ + ADP + Deoxyuridine-5'-Monophosphate  (cytosol)
   Genes: TK1 or TK2
   Evidence: PMID 12535661, 9342341

118. Guanosine Kinase, Mitochondrial, EC 2.7.1.73
   ATP + Guanosine → H+ + ADP + Guanosine-5'-Monophosphate  (mitochondrion)

119. Guanylate Kinase (GMP:ATP), Mitochondrial, EC 2.7.4.8
   ATP + Guanosine-5'-Monophosphate ⇌ ADP + GDP  (mitochondrion)
   Genes: GUK1
   Evidence: PMID 17727616
   Note: it. No evidence in the mitochondrion

120. Adentylate Kinase (GTP), EC 2.7.4.10, 2.7.4.4
   AMP + GTP ⇌ ADP + GDP  (mitochondrion)
   Genes: AK3
   Evidence: PMID 11485571

121. Nucleoside-Diphosphate Kinase (ATP:GDP), Mitochondrial, EC 2.7.4.6
   ATP + GDP ⇌ ADP + GTP  (mitochondrion)
   Genes: NME4 or NME6
   Evidence: PMID 9099850
   Note: Many nucleoside diphosphates (eight described) can act as acceptors. While many ribo- and deoxyribonucleoside triphosphates can act as donors, only ATP is chosen as a donor to minimize the number of total reactions.

122. Insosine Kinase, Mitochondrial, EC 2.7.1.73
   ATP + Inosine → H+ + ADP + Inosine-5'-Monophosphate  (mitochondrion)

123. Nucleoside-Diphosphatase (IDP), Extracellular, EC 3.6.1.6
   H2O + Inosine-5'-Diphosphate → H+ + Orthophosphate + Inosine-5'-Monophosphate  (extracellular space)
   Genes: CANT1 or ENTPD1 or ENTPD8 or ENTPD3
   Evidence: PMID 12234496, 12600208

124. Nucleoside-Diphosphatase (UDP), Endoplasmic Reticulum, EC 3.6.1.6
   H2O + Uridine Diphosphate → H+ + Orthophosphate + Uridine-5'-Monophosphate  (endoplasmic reticulum)
   Genes: CANT1 or ENTPD5 or ENTPD4
   Evidence: PMID 10369669

125. Nucleoside-Diphosphatase (UDP), Golgi Apparatus, EC 3.6.1.6
   Uridine Diphosphate + H2O → H+ + Orthophosphate + Uridine-5'-Monophosphate  (Golgi apparatus)
   Genes: ENTPD4
   Evidence: PMID 10393803, 10858452, 9556635

126. Nucleoside-Diphosphatase (UTP), Extracellular, EC 3.6.1.6
   H2O + Uridine-5'-TrIphosphate → H+ + Orthophosphate + Uridine Diphosphate  (extracellular space)
   Genes: CANT1 or ENTPD1 or ENTPD8 or ENTPD3
   Evidence: PMID 12234496, 12600208

127. Nucleoside-Diphosphatase (UDP), Extracellular, EC 3.6.1.6
   H2O + Uridine Diphosphate → H+ + Orthophosphate + Uridine-5'-Monophosphate  (extracellular space)
   Genes: CANT1 or ENTPD1 or ENTPD8 or ENTPD3
   Evidence: PMID 12600208

128. 5'-Nucleotidase (UMP), Extracellular, EC 3.1.3.5
   H2O + Uridine-5'-Monophosphate → Orthophosphate + Uridine  (extracellular space)
   Genes: NT5E
   Evidence: PMID 2840110
   Note: Wide specificity for 5'-nucleotides Also see EC 3.1.3.31

129. Nucleoside-Diphosphate Kinase (ATP:DIDP), EC 2.7.4.6
   ATP + Deoxyinosine-5'-Diphosphate ⇌ ADP + Deoxyinosine-5'-Triphosphate  (cytosol)
   Genes: (NME3) or (NME2 and NME1) or (NME6) or (NME7) or (NME7) or (NME2 and NME1)
   Evidence: PMID 7050910
   Note: Many nucleoside diphosphates (eight described) can act as acceptors. While many ribo- and deoxyribonucleoside triphosphates can act as donors, only ATP is chosen as a donor to minimize the number of total reactions.

130. Nucleoside Triphosphate Pyrophosphorylase (dITP), EC 3.6.1.19
   H2O + Deoxyinosine-5'-Triphosphate → H+ + Diphosphate + 2-Deoxyinosine 5-Phosphate  (cytosol)
   Genes: ITPA or ITPA
   Evidence: PMID 11278832

131. 5'-Nucleotidase (DIMP), EC 3.1.3.5
   H2O + 2-Deoxyinosine 5-Phosphate → Orthophosphate + Deoxyinosine  (cytosol)
   Genes: NT5C or PHEX
   Evidence: PMID 10899995
   Note: Wide specificity for 5'-nucleotides Also see EC 3.1.3.31

132. Nucleoside-Diphosphate Kinase (ATP:DIDP), Mitochondrial, EC 2.7.4.6
   ATP + Deoxyinosine-5'-Diphosphate ⇌ ADP + Deoxyinosine-5'-Triphosphate  (mitochondrion)
   Genes: NME4
   Evidence: PMID 9099850
   Note: Many nucleoside diphosphates (eight described) can act as acceptors. While many ribo- and deoxyribonucleoside triphosphates can act as donors, only ATP is chosen as a donor to minimize the number of total reactions.

133. Nucleoside-Diphosphate Kinase (ATP:DIDP), Nuclear, EC 2.7.4.6
   ATP + Deoxyinosine-5'-Diphosphate ⇌ ADP + Deoxyinosine-5'-Triphosphate  (nucleus)
   Genes: (NME2 and NME1) or (NME1 and NME2)
   Evidence: PMID 7050910
   Note: Many nucleoside diphosphates (eight described) can act as acceptors. While many ribo- and deoxyribonucleoside triphosphates can act as donors, only ATP is chosen as a donor to minimize the number of total reactions. . Presence in the nucleus

134. Nucleoside-Diphosphate Kinase (ATP:dTDP), Mitochondrial, EC 2.7.4.6
   ATP + Deoxythymidine-5'-Diphosphate → ADP + Deoxythymidine-5'-Triphosphate  (mitochondrion)
   Genes: NME4
   Evidence: PMID 9099850
   Note: Many nucleoside diphosphates (eight described) can act as acceptors. While many ribo- and deoxyribonucleoside triphosphates can act as donors, only ATP is chosen as a donor to minimize the number of total reactions.

135. Nucleoside-Diphosphate Kinase (ATP:dTDP), Nuclear, EC 2.7.4.6
   ATP + Deoxythymidine-5'-Diphosphate ⇌ ADP + Deoxythymidine-5'-Triphosphate  (nucleus)
   Genes: (NME2 and NME1) or (NME1 and NME2)
   Evidence: PMID 7050910
   Note: Many nucleoside diphosphates (eight described) can act as acceptors. While many ribo- and deoxyribonucleoside triphosphates can act as donors, only ATP is chosen as a donor to minimize the number of total reactions.. Presence in the nucleus

136. Nucleoside-Diphosphate Kinase (ATP:dUDP), Nuclear, EC 2.7.4.6
   ATP + Deoxyuridine-5'-Diphosphate ⇌ ADP + Deoxyuridine-5'-Triphosphate  (nucleus)
   Genes: (NME2 and NME1) or (NME1 and NME2)
   Evidence: PMID 7050910
   Note: Many nucleoside diphosphates (eight described) can act as acceptors. While many ribo- and deoxyribonucleoside triphosphates can act as donors, only ATP is chosen as a donor to minimize the number of total reactions.. Presence in the nucleus

137. DUTP Diphosphatase, Nuclear, EC 3.6.1.23
   H2O + Deoxyuridine-5'-Triphosphate → Diphosphate + H+ + Deoxyuridine-5'-Monophosphate  (nucleus)
   Genes: DUT
   Evidence: PMID 12799180, 8631816, 9070952

138. Nucleoside-Diphosphate Kinase (ATP:dCDP), Mitochondrial, EC 2.7.4.6
   ATP + Deoxycytidine-5'-Diphosphate → ADP + Deoxycytidine-5'-Triphosphate  (mitochondrion)
   Genes: NME4
   Evidence: PMID 9099850
   Note: Many nucleoside diphosphates (eight described) can act as acceptors. While many ribo- and deoxyribonucleoside triphosphates can act as donors, only ATP is chosen as a donor to minimize the number of total reactions.

139. Nucleoside-Diphosphate Kinase (ATP:IDP), Mitochondrial, EC 2.7.4.6
   ATP + Inosine-5'-Diphosphate ⇌ ADP + Iinosine-5'-Triphosphate  (mitochondrion)
   Genes: NME4
   Evidence: PMID 9099850

140. Nucleoside-Diphosphate Kinase (ATP:IDP), Nuclear, EC 2.7.4.6
   ATP + Inosine-5'-Diphosphate ⇌ ADP + Iinosine-5'-Triphosphate  (nucleus)
   Genes: (NME2 and NME1) or (NME1 and NME2)

141. 5'-Nucleotidase (UMP), Mitochondrial, EC 3.1.3.5
   H2O + Uridine-5'-Monophosphate → Orthophosphate + Uridine  (mitochondrion)
   Genes: NT5M
   Evidence: PMID 10899995
   Note: Wide specificity for 5'-nucleotides Also see EC 3.1.3.31

142. 5'-Nucleotidase (CMP), Extracellular, EC 3.1.3.5
   H2O + Cytidine 5'-Monophosphate → Orthophosphate + Cytidine  (extracellular space)
   Genes: NT5E or NT5C
   Evidence: PMID 8450671
   Note: Wide specificity for 5'-nucleotides Also see EC 3.1.3.31

143. 5'-Nucleotidase (AMP), Extracellular, EC 3.1.3.5
   H2O + AMP → Adenosine + Orthophosphate  (extracellular space)
   Genes: NT5E or NT5C
   Evidence: PMID 14578500
   Note: Wide specificity for 5'-nucleotides Also see EC 3.1.3.31

144. Nucleoside-Triphosphatase (GTP), EC 3.6.1.15
   H2O + GTP → H+ + Orthophosphate + GDP  (extracellular space)
   Genes: CANT1 or ENTPD1 or ENTPD8 or ENTPD3
   Evidence: PMID 12234496, 12600208

145. Nucleoside-Diphosphatase (GDP), Extracellular, EC 3.6.1.6
   H2O + GDP → H+ + Orthophosphate + Guanosine-5'-Monophosphate  (extracellular space)
   Genes: CANT1 or ENTPD1 or ENTPD8 or ENTPD3
   Evidence: PMID 12234496, 12600208
   Note: EC is 3.6.1.42? NCD

146. 5'-Nucleotidase (GMP), Extracellular, EC 3.1.3.5
   H2O + Guanosine-5'-Monophosphate → Orthophosphate + Guanosine  (extracellular space)
   Genes: NT5E or NT5C
   Evidence: PMID 16325434
   Note: Wide specificity for 5'-nucleotides Also see EC 3.1.3.31

147. Nucleoside Triphosphate Pyrophosphorylase (XTP), EC 3.6.1.19
   H2O + Xanthosine 5'-Triphosphate → H+ + Diphosphate + Xanthylic Acid  (cytosol)
   Genes: ITPA or ITPA
   Evidence: PMID 11278832

148. 3', 5'-Cyclic-Nucleotide Phosphodiesterase, Golgi, EC 3.1.4.17
   H2O + 3,5-Cyclic Adenosine Monophosphate → H+ + AMP  (Golgi apparatus)
   Genes: PDE10A

149. 3', 5'-Cyclic-Nucleotide Phosphodiesterase, Golgi, EC 3.1.4.17
   H2O + 3,5-Cyclic Guanosine Monophosphate → H+ + Guanosine-5'-Monophosphate  (Golgi apparatus)
   Genes: PDE10A
   Evidence: PMID 14604994

150. 3', 5'-Cyclic-Nucleotide Phosphodiesterase, Nucleus, EC 3.1.4.17
   3,5-Cyclic Guanosine Monophosphate + H2O → H+ + Guanosine-5'-Monophosphate  (nucleus)
   Genes: PDE9A
   Evidence: PMID 12565835, 14527714, 9624146

151. Sulfate Adenylyltransferase, EC 2.7.7.4
   H+ + ATP + Sulfate → Diphosphate + 5-Adenylyl Sulfate  (cytosol)
   Genes: PAPSS2 or PAPSS1
   Evidence: PMID 11931637, 12716056

152. Adenylyl-Sulfate Kinase, EC 2.7.1.25
   ATP + 5-Adenylyl Sulfate → H+ + ADP + 3'-Phosphoadenylyl Sulfate  (cytosol)
   Genes: PAPSS2 or PAPSS1
   Evidence: PMID 11931637, 12716056

153. 3', 5'-Bisphosphate Nucleotidase (Paps), EC 3.1.3.7
   H2O + 3'-Phosphoadenylyl Sulfate → Orthophosphate + 5-Adenylyl Sulfate  (cytosol)
   Genes: BPNT1
   Evidence: PMID 10224133

154. Thioredoxin Reductase (NADPH), EC 1.8.1.9
   H+ + NADPH + Oxidized Thioredoxin → NADP+ + Reduced Thioredoxin  (mitochondrion)
   Genes: TXNRD3 or TXNRD2 or TXNRD2 or TXNRD2
   Evidence: PMID 10215850, 11259642, 12705894

155. UMP Kinase (Mitochondrial, ATP), EC 2.7.4.14, 2.7.4.22, 2.7.4.4
   ATP + Uridine-5'-Monophosphate ⇌ ADP + Uridine Diphosphate  (mitochondrion)
   Evidence: PMID 17999954

156. Nucleoside-Diphosphate Kinase (ATP:UDP), Mitochondrial, EC 2.7.4.6
   ATP + Uridine Diphosphate ⇌ ADP + Uridine-5'-TrIphosphate  (mitochondrion)
   Genes: NME4
   Evidence: PMID 9099850
   Note: Many nucleoside diphosphates (eight described) can act as acceptors. While many ribo- and deoxyribonucleoside triphosphates can act as donors, only ATP is chosen as a donor to minimize the number of total reactions.

157. Hypoxanthine:Oxygen Oxidoreductase, EC 1.17.3.2
   H2O + Oxygen + Hypoxanthine → Hydrogen Peroxide + Xanthine  (cytosol)
   Genes: XDH
   Evidence: PMID 11993848, 1643670, 3010873, 8343533

158. Adenylate Kinase, EC 2.7.4.3
   ATP + AMP ⇌ 2 ADP  (cytosol)
   Genes: AK7 or AK1 or AK5 or AK5 or AK2

159. 3', 5'-Bisphosphate Nucleotidase, EC 3.1.3.7
   H2O + Adenosine 3,5-Bismonophosphate → Orthophosphate + AMP  (cytosol)
   Genes: BPNT1
   Evidence: PMID 10224133

160. Deoxyuridine Phosphorylase, EC 2.4.2.1, 2.4.2.2, 2.4.2.3
   Orthophosphate + Deoxyuridine ⇌ 2-Deoxy-D-Ribose 1-Phosphate + Uracil  (cytosol)
   Genes: PNP or UPP2
   Evidence: PMID 11278417, 12849978, 6087295, 9305963

161. Nucleoside-Diphosphate Kinase (ATP:IDP), EC 2.7.4.6
   ATP + Inosine-5'-Diphosphate ⇌ ADP + Iinosine-5'-Triphosphate  (cytosol)
   Genes: (NME3) or (NME2 and NME1) or (NME6) or (NME7) or (NME7) or (NME2 and NME1)

162. Nucleoside Triphosphate Pyrophosphorylase (ITP), EC 3.6.1.19
   H2O + Iinosine-5'-Triphosphate → H+ + Diphosphate + Inosine-5'-Monophosphate  (cytosol)
   Genes: ITPA or ITPA
   Evidence: PMID 11278832

163. Thymidine Kinase (ATP:Thymidine), EC 2.7.1.145, 2.7.1.21
   ATP + Thymidine → H+ + ADP + Deoxythymidine-5'-Phosphate  (cytosol)
   Genes: TK2 or TK1

164. 5'-Nucleotidase (AMP), EC 3.1.3.5
   H2O + AMP → Orthophosphate + Adenosine  (cytosol)
   Genes: NT5C2 or NT5C1B or NT5C1B or NT5C or NT5C1A or NT5C3A
   Evidence: PMID 11133996
   Note: Wide specificity for 5'-nucleotides Also see EC 3.1.3.31

165. Adenosine Kinase, EC 2.7.1.20, 2.7.1.74
   ATP + Adenosine → H+ + ADP + AMP  (cytosol)
   Genes: ADK or ADK

166. ADPribose Diphosphatase, EC 3.6.1.13
   H2O + Adenosine-5'-Diphosphate-Ribose → 2 H+ + AMP + Alpha-D-Ribose 5-Phosphate  (cytosol)
   Genes: NUDT5
   Evidence: PMID 10567213, 10722730, 12717453

167. Deoxyadenosine Deaminase, EC 3.5.4.4
   H2O + H+ + 2-Deoxyadenosine → Ammonium + Deoxyinosine  (cytosol)
   Genes: ADA
   Evidence: PMID 12381379, 15016824

168. Deoxyadenosine Kinase, EC 2.7.1.76
   ATP + 2-Deoxyadenosine → H+ + ADP + Deoxyadenosine Monophosphate  (cytosol)
   Evidence: PMID 6317685
   Note: Deoxyguanosine can also act as acceptor. Possibly identical with EC 2.7.1.74 deoxycytidine kinase.

169. 5'-Nucleotidase (dAMP), EC 3.1.3.5
   H2O + Deoxyadenosine Monophosphate → Orthophosphate + 2-Deoxyadenosine  (cytosol)
   Genes: NT5C2 or NT5C or NT5C1B or NT5C1B or NT5C1A or NT5C3A or NT5E
   Evidence: PMID 8450671
   Note: Wide specificity for 5'-nucleotides Also see EC 3.1.3.31

170. Deoxyuridine Kinase (ATP:Deoxyuridine), Mitochondrial, EC 2.7.1.21
   ATP + Deoxyuridine → H+ + ADP + Deoxyuridine-5'-Monophosphate  (mitochondrion)
   Genes: TK2
   Evidence: PMID 12535661, 9342341

171. 5'-Nucleotidase (dUMP), Mitochondrial, EC 3.1.3.5
   H2O + Deoxyuridine-5'-Monophosphate → Orthophosphate + Deoxyuridine  (mitochondrion)
   Genes: NT5M
   Evidence: PMID 10899995
   Note: Wide specificity for 5'-nucleotides Also see EC 3.1.3.31

172. Uridylate Kinase (dUMP), Mitochondrial, EC 2.7.4.14
   ATP + Deoxyuridine-5'-Monophosphate ⇌ ADP + Deoxyuridine-5'-Diphosphate  (mitochondrion)
   Genes: DTYMK
   Evidence: PMID 17999954

173. Nucleoside-Diphosphate Kinase (ATP:dUDP), Mitochondrial, EC 2.7.4.6
   ATP + Deoxyuridine-5'-Diphosphate ⇌ ADP + Deoxyuridine-5'-Triphosphate  (mitochondrion)
   Genes: NME4 or NME6
   Evidence: PMID 9099850
   Note: Many nucleoside diphosphates (eight described) can act as acceptors. While many ribo- and deoxyribonucleoside triphosphates can act as donors, only ATP is chosen as a donor to minimize the number of total reactions.

174. DUTP Diphosphatase, EC 3.6.1.23
   H2O + Deoxyuridine-5'-Triphosphate → H+ + Diphosphate + Deoxyuridine-5'-Monophosphate  (mitochondrion)
   Genes: DUT or ITPA
   Evidence: PMID 12799180, 8631816, 9070952

175. 5'-Nucleotidase (dTMP), Mitochondrial, EC 3.1.3.5
   H2O + Deoxythymidine-5'-Phosphate → Orthophosphate + Thymidine  (mitochondrion)
   Genes: NT5M
   Evidence: PMID 10899995
   Note: Wide specificity for 5'-nucleotides Also see EC 3.1.3.31

176. Thymidine Kinase (ATP:Thymidine), EC 2.7.1.21
   ATP + Thymidine → H+ + ADP + Deoxythymidine-5'-Phosphate  (mitochondrion)
   Genes: TK2
   Evidence: PMID 12535661, 9342341

177. ATP:Deoxyguanosine 5-Phosphotransferase, EC 2.7.1.113
   ATP + Deoxyguanosine → H+ + ADP + Dgmp  (cytosol)
   Genes: DGUOK
   Evidence: PMID 15748706

178. 5'-Nucleotidase (dGMP), EC 3.1.3.5
   H2O + Dgmp → Orthophosphate + Deoxyguanosine  (cytosol)
   Genes: NT5C2 or NT5C or NT5C1B or NT5C1B or NT5C1A or NT5C3A or NT5E
   Evidence: PMID 10899995
   Note: Wide specificity for 5'-nucleotides Also see EC 3.1.3.31